Tetrahydrofolate interconversion in Streptococcus pyogenes serotype M3 (strain ATCC BAA-595 / MGAS315)

Class: One-carbon metabolism

Member: Formate--tetrahydrofolate ligase 1, gene fhs1 (SpyM3_0853), UniProt P0DF90, EC 6.3.4.3
  (6S)-5,6,7,8-tetrahydrofolate + formate + ATP = (6R)-10-formyltetrahydrofolate + ADP + phosphate [RHEA:20221]
  Evidence for the pathway: by sequence model
Member: Formate--tetrahydrofolate ligase 2, gene fhs2 (SpyM3_1776), UniProt P0DF92, EC 6.3.4.3
  (6S)-5,6,7,8-tetrahydrofolate + formate + ATP = (6R)-10-formyltetrahydrofolate + ADP + phosphate [RHEA:20221]
  Evidence for the pathway: by sequence model
Member: Bifunctional protein FolD, gene folD (SpyM3_1157), UniProt P0DF88, EC 1.5.1.5, 3.5.4.9
  (6R)-5,10-methylene-5,6,7,8-tetrahydrofolate + NADP(+) = (6R)-5,10-methenyltetrahydrofolate + NADPH [RHEA:22812]
  (6R)-5,10-methenyltetrahydrofolate + H2O = (6R)-10-formyltetrahydrofolate + H(+) [RHEA:23700]
  Function: Catalyzes the oxidation of 5,10-methylenetetrahydrofolate to 5,10-methenyltetrahydrofolate and then the hydrolysis of 5,10-methenyltetrahydrofolate to 10-formyltetrahydrofolate.
  Evidence for the pathway: by sequence model
Member: Serine hydroxymethyltransferase, gene glyA (SpyM3_0803), UniProt P0DF70, EC 2.1.2.1
  (6R)-5,10-methylene-5,6,7,8-tetrahydrofolate + glycine + H2O = (6S)-5,6,7,8-tetrahydrofolate + L-serine [RHEA:15481]
  Cofactors: pyridoxal 5'-phosphate
  Location: Cytoplasm
  Function: Catalyzes the reversible interconversion of serine and glycine with tetrahydrofolate (THF) serving as the one-carbon carrier. This reaction serves as the major source of one-carbon groups required for the biosynthesis of purines, thymidylate, methionine, and other important biomolecules. Also exhibits THF-independent aldolase activity toward beta-hydroxyamino acids, producing glycine and aldehydes, via a retro-aldol mechanism.
  Evidence for the pathway: by sequence model
